PUG1 (SGD:S000000987)
GO-CAM causal activity model. Organism: Saccharomyces cerevisiae S288C.

Annotated activities:
- PUG1 acts in heme transmembrane transport [mutant phenotype: PMID 18326586]
- PUG1 has no recorded molecular function [no data found: GO_REF:0000015]
Other statements:
- PUG1 (located in plasma membrane) [direct assay: PMID 18326586]